Pathway figure: T-D-P network
Paper: Computational and preliminary screening of anti-caries active compounds of Caesalpinia sappan. Yongliang Jia, et al. Sci Rep. 2026;16(NA). PMC13237023, F11
Candidate Homo sapiens genes, from OCR of the figure and alias matching: C3, C2, CS, C7, CRP, CAT, CHEK2, EGFR, CSF1R, MMP13, TERT, ACHE, PRSS1, KLK1, ODC1, CA9, TRPA1, ERBB2, ERBB4, NOS2, MAPT, FGFR2, GLO1, CA3, CA14, VDR, CFTR, CHRM3, ATR, ATP12A, CA1, CA12, ESRRB, FGFR3, OPRM1, ABL1, MPO, CXCR4, CA5B, KIT, CTSL, CYP3A4, PYGL, CYP24A1, SLC22A24, PTGER2, MMP3, AMY1A, AVPR2, MTNR1B, CA4, CA13, GCGR, MMP9, MMP2, ATP1A3, FYN, PTGER3, SNCA, AKT1, PIK3CA, SLC6A4, ALK, SLC37A4, CXCR1, CTSK, ALPL, MMP8, CA6, ABCG2, MMP16, BCL2, CDK4, MMP1, SLC5A1, PTGS2, PLG

Caption: T-D-P network. The diamonds nodes indicate metabolic pathways, the triangle nodes indicate active ingredients of CS, the blue oval nodes indicate targets. The lines indicate interactions
